MNXR106062: Resistance-Nodulation-Cell Division (RND)

Reaction: hydrogencarbonate (MNXM1094693) [side 1] + S-glutathionyl-ethacrynic-acid (MNXM162248) [side 1] + Taurochenodeoxycholate (MNXM731820) [side 2] = hydrogencarbonate (MNXM1094693) [side 2] + S-glutathionyl-ethacrynic-acid (MNXM162248) [side 2] + Taurochenodeoxycholate (MNXM731820) [side 1]
Mass and charge balanced. Transport between compartments.
Compounds:
- hydrogencarbonate (MNXM1094693; chebi:17544), CHO3, charge -1, SMILES [H]OC(=O)[O-]
- S-glutathionyl-ethacrynic-acid (MNXM162248; biggM:HC02201), C23H27Cl2N3O9S, charge 0, SMILES C=C(CC)C(=O)C1=C(Cl)C(Cl)=C(OCC(=O)SC[C@H](NC(=O)CC[C@H](N)C(=O)O)C(=O)NCC(=O)O)C=C1
- Taurochenodeoxycholate (MNXM731820; biggM:tdchola), C26H45NO6S, charge 0, SMILES C[C@H](CCC(=O)NCCS(=O)(=O)O)C1CCC2C3C(CC[C@@]21C)[C@@]1(C)CC[C@@H](O)CC1C[C@H]3O
EC numbers: 2.A.60.1.14

The same reaction in each source database:
- BiGG r2165 (Resistance-Nodulation-Cell Division (RND)): Bicarbonate [extracellular] + Taurochenodeoxycholate [cytosol] + S-glutathionyl-ethacrynic-acid [extracellular] = Bicarbonate [cytosol] + Taurochenodeoxycholate [extracellular] + S-glutathionyl-ethacrynic-acid [cytosol]
